# MYLIP (myosin regulatory light chain interacting protein)

Organism: Homo sapiens
Source: PhosphoSitePlus regulatory sites

Modified sites with a known effect (1):
- K293 sumoylation: MQYSRDLkGHLASLF | function: protein stabilization | process: endocytosis, inhibited | note: counteracts its ubiquitination | PMID 33154164

Protein type: EC 6.3.2.-; EC 6.3.2.19; Ligase; Motility/polarity/chemotaxis; UBIQUITIN LIGASE; Ubiquitin conjugating system; Ubiquitin ligase
UniProt: Q8WY64
